MNXR103186: L-Proline, 2-Oxoglutarate:Oxygen Oxidoreductase (4-Hydroxylating)

Reaction: L-proline (MNXM114) + 2-oxoglutarate (MNXM1368744) + O2 (MNXM735438) = CO2 (MNXM13) + succinate (MNXM25) + trans-4-hydroxy-L-proline (MNXM736064)
Mass and charge balanced.
EC numbers: 1.14.11; 1.14.11.2 (procollagen-proline 4-dioxygenase); 1.14.11.57 (L-proline trans-4-hydroxylase)

The same reaction in each source database:
- BiGG HMR_4777 (L-Proline, 2-Oxoglutarate:Oxygen Oxidoreductase (4-Hydroxylating)): Trans 4 Hydroxy L proline C5H9NO3 + CO2 CO2 + Succinate = 2-Oxoglutarate + O2 O2 + L-Proline
- BiGG PROAKGOX1 (Prolyl 4-hydroxylase): CO2 CO2 + Succinate + Trans 4 Hydroxy L proline C5H9NO3 = 2-Oxoglutarate + O2 O2 + L-Proline
- BiGG PROAKGOX1r (L-Proline,2-oxoglutarate:oxygen oxidoreductase (4-hydroxylating) (ER)): Trans 4 Hydroxy L proline C5H9NO3 + CO2 CO2 + Succinate = O2 O2 + 2-Oxoglutarate + L-Proline
- KEGG R01252 (L-proline,2-oxoglutarate:oxygen oxidoreductase (4-hydroxylating)): L-Proline + 2-Oxoglutarate + Oxygen <=> Hydroxyproline + Succinate + CO2
- MetaCyc RXN490-3641 (proline hydroxylase; proline,2-oxoglutarate 4-dioxygenase; prolyl 4-hydroxylase; prolyl hydroxylase; protocollagen hydroxylase): L-proline + 2-oxoglutarate + dioxygen => trans-4-hydroxy-L-proline + succinate + CO2
- Rhea 51508: L-proline + 2-oxoglutarate + O2 = trans-4-hydroxy-L-proline + succinate + CO2
- ModelSEED rxn00932 (L-Proline,2-oxoglutarate:oxygen oxidoreductase (4-hydroxylating); Proline hydroxylase; Proline,2-oxoglutarate 4-dioxygenase; Prolyl 4-hydroxylase; Prolyl hydroxylase; Protocollagen hydroxylase; R01252; proline,2-oxoglutarate-4-dioxygenase): O2 + 2-Oxoglutarate + L-Proline = CO2 + Succinate + trans-4-Hydroxy-L-proline
- VMH HMR_4776: O2 + 2-Oxoglutarate + L-proline => Carbon dioxide + Succinate + trans-4-hydroxy-L-proline
- VMH HMR_4777: O2 + 2-Oxoglutarate + L-proline => Carbon dioxide + Succinate + trans-4-hydroxy-L-proline
- VMH PAOOX: O2 + 2-Oxoglutarate + L-proline => Carbon dioxide + trans-4-hydroxy-L-proline + Succinate
- VMH PROAKGOX1r: O2 + 2-Oxoglutarate + L-proline => Carbon dioxide + Succinate + trans-4-hydroxy-L-proline
